nickel sulfate
Acanthopagrus schlegelii, Comparative Toxicogenomics Database, MeSH C029938

Nickel sulfate results in increased expression of mRNA:
- HSP70 (PMID 16780970)
